ModelSEED biochemistry: compounds

Dioxybenzone (cpd09982): formula C14H12O4, charge 0, mass 244.0; SMILES COc1ccc(C(=O)c2ccccc2O)c(O)c1; InChIKey MEZZCSHVIGVWFI-UHFFFAOYSA-N; synonyms 2,2'-Dihydroxy-4-methoxybenzophenone; KEGG C14283
2,2'-Dihydroxybenzophenone (cpd09983): formula C13H10O3, charge 0, mass 214.0; SMILES O=C(c1ccccc1O)c1ccccc1O; InChIKey YIYBRXKMQFDHSM-UHFFFAOYSA-N; KEGG C14284
Oxybenzone (cpd09984): formula C14H12O3, charge 0, mass 228.0; SMILES COc1ccc(C(=O)c2ccccc2)c(O)c1; InChIKey DXGLGDHPHMLXJC-UHFFFAOYSA-N; synonyms 2-Hydroxy-4-methoxybenzophenone; KEGG C14285
Phenolphthalein (cpd09985): formula C20H14O4, charge 0, mass 318.0; SMILES O=C1OC(c2ccc(O)cc2)(c2ccc(O)cc2)c2ccccc21; InChIKey KJFMBFZCATUALV-UHFFFAOYSA-N; synonyms 3,3-Bis(4-hydroxyphenyl)phthalide; KEGG C14286
4,4'-Methylenebis(2,6-di-tert-butylphenol) (cpd09986): formula C29H44O2, charge 0, mass 424.0; SMILES CC(C)(C)c1cc(Cc2cc(C(C)(C)C)c(O)c(C(C)(C)C)c2)cc(C(C)(C)C)c1O; InChIKey MDWVSAYEQPLWMX-UHFFFAOYSA-N; KEGG C14287
4,4'-Methylenedianiline (cpd09987): formula C13H14N2, charge 0, mass 198.0; SMILES Nc1ccc(Cc2ccc(N)cc2)cc1; InChIKey YBRVSVVVWCFQMG-UHFFFAOYSA-N; synonyms 4,4'-Diaminodiphenylmethane; KEGG C14288
Dibenzo-18-crown-6 (cpd09988): formula C20H24O6, charge 0, mass 360.0; SMILES c1ccc2c(c1)OCCOCCOc1ccccc1OCCOCCO2; InChIKey YSSSPARMOAYJTE-UHFFFAOYSA-N; KEGG C14289
7-Hydroxyflavanone (cpd09989): formula C15H12O3, charge 0, mass 240.0; SMILES O=C1CC(c2ccccc2)Oc2cc(O)ccc21; InChIKey SWAJPHCXKPCPQZ-UHFFFAOYSA-N; KEGG C14290
Carbofuran (cpd09990): formula C12H15NO3, charge 0, mass 221.0; SMILES CNC(=O)Oc1cccc2c1OC(C)(C)C2; InChIKey DUEPRVBVGDRKAG-UHFFFAOYSA-N; synonyms 2,2-Dimethyl-2,3-dihydro-7-benzofuranyl N-methylcarbamate; 2,2-dimethyl-2,3-dihydro-1-benzofuran-7-yl methylcarbamate; furadan; KEGG C14291; MetaCyc CPD-24209; reaction: H2O + H+ + Carbofuran => CO2 + Methanamine + carbofuran phenol (rxn59060)
Dichlorophen (cpd09991): formula C13H9Cl2O2, charge -1, mass 268.0; SMILES [O-]c1ccc(Cl)cc1Cc1cc(Cl)ccc1O; InChIKey MDNWOSOZYLHTCG-UHFFFAOYSA-M; synonyms 2,2'-Methylenebis(4-chlorophenol); KEGG C14292
NF 45 (cpd09992): formula C6H7NO4, charge 0, mass 157.0; SMILES COCc1ccc([N+](=O)[O-])o1; InChIKey JXUMCVDPMJWGSI-UHFFFAOYSA-N; synonyms 5-Nitro-2-furfuryl methyl ether; KEGG C14293
Diphenolic acid (cpd09993): formula C17H17O4, charge -1, mass 285.0; SMILES CC(CCC(=O)[O-])(c1ccc(O)cc1)c1ccc(O)cc1; InChIKey VKOUCJUTMGHNOR-UHFFFAOYSA-M; synonyms 4,4-Bis(4-hydroxyphenyl)pentanoic acid; KEGG C14294
Penemac (cpd09994): formula C13H18N2O9S, charge 0, mass 360.0; SMILES CC(=O)OCOC(=O)C1=C(COC(N)=O)S[C@@H]2[C@H]([C@@H](C)O)C(=O)N12.O; InChIKey ZZFMPSZLBDWBLH-XQWQGFCISA-N; synonyms FC/TA-891; Ritipenem acoxil hydrate; KEGG C14295
Droloxifene (cpd09995): formula C26H30NO2, charge 1, mass 388.0; SMILES CC/C(=C(/c1ccc(OCC[NH+](C)C)cc1)c1cccc(O)c1)c1ccccc1; InChIKey ZQZFYGIXNQKOAV-OCEACIFDSA-O; synonyms 3-Hydroxytamoxifen; KEGG C14296
4,4'-Biphenyldiol (cpd09996): formula C12H10O2, charge 0, mass 186.0; SMILES Oc1ccc(-c2ccc(O)cc2)cc1; InChIKey VCCBEIPGXKNHFW-UHFFFAOYSA-N; synonyms 4,4'-Dihydroxybiphenyl; KEGG C14297
Bis(4-hydroxyphenyl)methane (cpd09997): formula C13H12O2, charge 0, mass 200.0; SMILES Oc1ccc(Cc2ccc(O)cc2)cc1; InChIKey PXKLMJQFEQBVLD-UHFFFAOYSA-N; synonyms 4,4'-Dihydroxydiphenylmethane; Bisphenol F; KEGG C14298; reaction: Bis(4-hydroxyphenyl)methane => Bis(4-hydroxyphenyl)methanol (rxn15967)
Cyanazine (cpd09998): formula C9H13ClN6, charge 0, mass 240.0; SMILES CCNc1nc(Cl)nc(NC(C)(C)C#N)n1; InChIKey MZZBPDKVEFVLFF-UHFFFAOYSA-N; KEGG C14299
Diamyl phthalate (cpd09999): formula C18H26O4, charge 0, mass 306.0; SMILES CCCCCOC(=O)c1ccccc1C(=O)OCCCCC; InChIKey IPKKHRVROFYTEK-UHFFFAOYSA-N; synonyms Di-n-pentyl phthalate; KEGG C14300
Dicofol (cpd10000): formula C14H9Cl5O, charge 0, mass 368.0; SMILES OC(c1ccc(Cl)cc1)(c1ccc(Cl)cc1)C(Cl)(Cl)Cl; InChIKey UOAMTSKGCBMZTC-UHFFFAOYSA-N; synonyms Kelthane; KEGG C14301
Dinoseb (cpd10001): formula C10H11N2O5, charge -1, mass 239.0; SMILES CCC(C)c1cc([N+](=O)[O-])cc([N+](=O)[O-])c1[O-]; InChIKey OWZPCEFYPSAJFR-UHFFFAOYSA-M; synonyms 2,4-Dinitro-6-(1-methylpropyl)phenol; KEGG C14302
Equilenin (cpd10002): formula C18H18O2, charge 0, mass 266.0; SMILES C[C@]12CCc3c(ccc4cc(O)ccc34)[C@@H]1CCC2=O; InChIKey PDRGHUMCVRDZLQ-WMZOPIPTSA-N; synonyms 3-Hydroxyestra-1,3,5(10),6,8-pentaen-17-one; KEGG C14303
NF 161 (cpd10003): formula C12H8N4O5, charge 0, mass 288.0; SMILES Nc1nnc(/C(=C/c2ccc([N+](=O)[O-])o2)c2ccco2)o1; InChIKey YOWVEYCZVUOQAB-SOFGYWHQSA-N; synonyms 5-[1-(2-Furanyl)-2-(5-nitro-2-furanyl)ethenyl]-1,3,4-oxadiazol-2-amine; Furamizole; KEGG C14304
4-Hexyloxyphenol (cpd10004): formula C12H18O2, charge 0, mass 194.0; SMILES CCCCCCOc1ccc(O)cc1; InChIKey XIIIHRLCKLSYNH-UHFFFAOYSA-N; KEGG C14305
Z-Furan (cpd10005): formula C7H6N2O4, charge 0, mass 182.0; SMILES NC(=O)/C=C/c1ccc([N+](=O)[O-])o1; InChIKey IZFMIIGMIPRYKL-HNQUOIGGSA-N; synonyms Nitrofurylacrylamide; KEGG C14306
Org 4333 (cpd10006): formula C19H25ClO2, charge 0, mass 320.0; SMILES C[C@]12C[C@H](CCl)[C@@H]3c4ccc(O)cc4CC[C@H]3[C@@H]1CC[C@@H]2O; InChIKey CADGCTOWBAPSFQ-OQFXVXKWSA-N; synonyms 11beta-Chloromethylestradiol; KEGG C14307
Methoprene (cpd10007): formula C19H34O3, charge 0, mass 310.0; SMILES COC(C)(C)CCCC(C)C/C=C/C(C)=C/C(=O)OC(C)C; InChIKey NFGXHKASABOEEW-LDRANXPESA-N; synonyms (E,E)-1-Methylethyl 11-methoxy-3,7,11-trimethyl-2,4-dodecadienoate; KEGG C14308
5,6,7,8-Tetrahydro-2-naphthol (cpd10008): formula C10H12O, charge 0, mass 148.0; SMILES Oc1ccc2c(c1)CCCC2; InChIKey UMKXSOXZAXIOPJ-UHFFFAOYSA-N; KEGG C14309
Picloram (cpd10009): formula C6H2Cl3N2O2, charge -1, mass 239.0; SMILES Nc1c(Cl)c(Cl)nc(C(=O)[O-])c1Cl; InChIKey NQQVFXUMIDALNH-UHFFFAOYSA-M; synonyms 4-Amino-3,5,6-trichloropyridine-2-carboxylic acid; KEGG C14310
4-Propylphenol (cpd10010): formula C9H12O, charge 0, mass 136.0; SMILES CCCc1ccc(O)cc1; InChIKey KLSLBUSXWBJMEC-UHFFFAOYSA-N; KEGG C14311
Propazine (cpd10011): formula C9H16ClN5, charge 0, mass 229.0; SMILES CC(C)Nc1nc(Cl)nc(NC(C)C)n1; InChIKey WJNRPILHGGKWCK-UHFFFAOYSA-N; synonyms 2-Chloro-4,6-bis(isopropylamino)-1,3,5-triazine; KEGG C14312
3',4',7-Trihydroxyisoflavone (cpd10012): formula C15H9O5, charge -1, mass 270.0; SMILES O=c1c(-c2ccc(O)c(O)c2)coc2cc([O-])ccc12; InChIKey DDKGKOOLFLYZDL-UHFFFAOYSA-M; KEGG C14313
SB 218655 (cpd10015): formula C17H16FN5, charge 0, mass 309.0; SMILES Nc1nccc(-c2c(-c3ccc(F)cc3)ncn2CC2CC2)n1; InChIKey DFEYXQGDDCDXJK-UHFFFAOYSA-N; KEGG C14316
Benz[a]anthracene (cpd10016): formula C18H12, charge 0, mass 228.0; SMILES c1ccc2cc3c(ccc4ccccc43)cc2c1; InChIKey DXBHBZVCASKNBY-UHFFFAOYSA-N; synonyms 1,2-Benzanthracene; KEGG C14317
1,12-Benzoperylene (cpd10017): formula C22H12, charge 0, mass 276.0; SMILES c1cc2ccc3ccc4ccc5cccc6c(c1)c2c3c4c56; InChIKey GYFAGKUZYNFMBN-UHFFFAOYSA-N; synonyms Benzo[ghi]perylene; KEGG C14318
SR 141716 (cpd10018): formula C22H21Cl3N4O, charge 0, mass 462.0; SMILES Cc1c(C(=O)NN2CCCCC2)nn(-c2ccc(Cl)cc2Cl)c1-c1ccc(Cl)cc1; InChIKey JZCPYUJPEARBJL-UHFFFAOYSA-N; synonyms Rimonabant; KEGG C14319
3,4-Benzfluoranthene (cpd10019): formula C20H12, charge 0, mass 252.0; SMILES c1ccc2c(c1)-c1cccc3c1c-2cc1ccccc13; InChIKey FTOVXSOBNPWTSH-UHFFFAOYSA-N; synonyms Benzo[b]fluoranthene; KEGG C14320
Benzo[k]fluoranthene (cpd10020): formula C20H12, charge 0, mass 252.0; SMILES c1ccc2cc3c(cc2c1)-c1cccc2cccc-3c12; InChIKey HAXBIWFMXWRORI-UHFFFAOYSA-N; synonyms 11,12-Benzofluoranthene; KEGG C14321
Chlorpyrifos (cpd10021): formula C9H11Cl3NO3PS, charge 0, mass 349.0; SMILES CCOP(=S)(OCC)Oc1nc(Cl)c(Cl)cc1Cl; InChIKey SBPBAQFWLVIOKP-UHFFFAOYSA-N; synonyms Chlorpyriphos; O,O-diethyl-O-(3,5,6-trichloro-2-pyridinol)phosphorothioate; coroban; dursban; pridane; trichlorpyrphos; KEGG C14322; MetaCyc CPD-8963; reaction: H2O + Chlorpyrifos => 2 H+ + DETP + 2,3,5-trichloro-6-hydroxypyridine (rxn60089)
Sutan (cpd10022): formula C11H23NOS, charge 0, mass 217.0; SMILES CCSC(=O)N(CC(C)C)CC(C)C; InChIKey BMTAFVWTTFSTOG-UHFFFAOYSA-N; synonyms Butylate; S-Ethyl N,N-diisobutylthiocarbamate; n-butylate; KEGG C14323; MetaCyc N-BUTYLATE
Diazinon (cpd10023): formula C12H21N2O3PS, charge 0, mass 304.0; SMILES CCOP(=S)(OCC)Oc1cc(C)nc(C(C)C)n1; InChIKey FHIVAFMUCKRCQO-UHFFFAOYSA-N; KEGG C14324; MetaCyc CPD-8965; reaction: H2O + Diazinon => H+ + DETP + 2-isopropyl-6-methylpyrimidin-4-ol (rxn59790)
Dibenz[a,h]anthracene (cpd10024): formula C22H14, charge 0, mass 278.0; SMILES c1ccc2c(c1)ccc1cc3c(ccc4ccccc43)cc12; InChIKey LHRCREOYAASXPZ-UHFFFAOYSA-N; synonyms 1,2:5,6-Dibenzanthracene; KEGG C14325
Dimethoate (cpd10025): formula C5H12NO3PS2, charge 0, mass 229.0; SMILES CNC(=O)CSP(=S)(OC)OC; InChIKey MCWXGJITAZMZEV-UHFFFAOYSA-N; synonyms 2-dimethoxyphosphinothioylthio-N-methylacetamide; O,O-dimethyl S-[2-(methylamino)-2-oxoethyl] dithiophosphate; O,O-dimethyl S-[2-(methylamino)-2-oxoethyl] phosphorodithioate; KEGG C14326; MetaCyc CPD-23327
Heptachlor epoxide (cpd10026): formula C10H5Cl7O, charge 0, mass 386.0; SMILES ClC1=C(Cl)C2(Cl)C3C4OC4C(Cl)C3C1(Cl)C2(Cl)Cl; InChIKey ZXFXBSWRVIQKOD-UHFFFAOYSA-N; KEGG C14327
o-Dichlorobenzene (cpd10027): formula C6H4Cl2, charge 0, mass 146.0; SMILES Clc1ccccc1Cl; InChIKey RFFLAFLAYFXFSW-UHFFFAOYSA-N; synonyms 1,2-Dichlorobenzene; 1,2-dichlorobenzene; 2-dichlorobenzene; ortho-dichlorobenzene; KEGG C14328; MetaCyc O-DICHLOROBENZENE; reaction: NADH + O2 + H+ + o-Dichlorobenzene => NAD + 1,2-dichlorobenzene dihydrodiol (rxn25906)
1,2-Dimethylnaphthalene (cpd10028): formula C12H12, charge 0, mass 156.0; SMILES Cc1ccc2ccccc2c1C; InChIKey QNLZIZAQLLYXTC-UHFFFAOYSA-N; KEGG C14329
2,6-Dimethylnaphthalene (cpd10029): formula C12H12, charge 0, mass 156.0; SMILES Cc1ccc2cc(C)ccc2c1; InChIKey YGYNBBAUIYTWBF-UHFFFAOYSA-N; KEGG C14330
Chlorocresol (cpd10030): formula C7H7ClO, charge 0, mass 142.0; SMILES Cc1cc(O)ccc1Cl; InChIKey CFKMVGJGLGKFKI-UHFFFAOYSA-N; synonyms 4-Chloro-3-methylphenol; 4-Chloro-m-cresol; KEGG C14331
Metribuzin (cpd10031): formula C8H14N4OS, charge 0, mass 214.0; SMILES CSc1nnc(C(C)(C)C)c(=O)n1N; InChIKey FOXFZRUHNHCZPX-UHFFFAOYSA-N; KEGG C14332
Pronamide (cpd10032): formula C12H11Cl2NO, charge 0, mass 255.0; SMILES C#CC(C)(C)NC(=O)c1cc(Cl)cc(Cl)c1; InChIKey PHNUZKMIPFFYSO-UHFFFAOYSA-N; synonyms 3,5-Dichloro-N-(1,1-dimethyl-2-propynyl)benzamide; Propyzamide; KEGG C14333
Aprocarb (cpd10033): formula C11H15NO3, charge 0, mass 209.0; SMILES CNC(=O)Oc1ccccc1OC(C)C; InChIKey ISRUGXGCCGIOQO-UHFFFAOYSA-N; synonyms 2-(propan-2-yloxy)phenyl methylcarbamate; 2-Isopropoxyphenyl N-methylcarbamate; 2-isopropoxyphenyl methylcarbamate; Baygon; Propoxur; propoxur; KEGG C14334; MetaCyc CPD-24542; reaction: H2O + H+ + Aprocarb => CO2 + Methanamine + 2-isopropoxyphenol (rxn59897)
1,2-Dibromo-3-chloropropane (cpd10035): formula C3H5Br2Cl, charge 0, mass 236.0; SMILES ClCC(Br)CBr; InChIKey WBEJYOJJBDISQU-UHFFFAOYSA-N; synonyms DBCP; KEGG C14336
Allethrin (cpd10036): formula C19H26O3, charge 0, mass 302.0; SMILES C=CCC1=C(C)C(OC(=O)C2C(C=C(C)C)C2(C)C)CC1=O; InChIKey ZCVAOQKBXKSDMS-UHFFFAOYSA-N; synonyms Bioallethrin; Pynamin; KEGG C14337
PCNB (cpd10037): formula C6Cl5NO2, charge 0, mass 293.0; SMILES O=[N+]([O-])c1c(Cl)c(Cl)c(Cl)c(Cl)c1Cl; InChIKey LKPLKUMXSAEKID-UHFFFAOYSA-N; synonyms Pentachloronitrobenzene; Quintozene; KEGG C14338
3,3'-Dimethylbisphenol A (cpd10038): formula C17H20O2, charge 0, mass 256.0; SMILES Cc1cc(C(C)(C)c2ccc(O)c(C)c2)ccc1O; InChIKey YMTYZTXUZLQUSF-UHFFFAOYSA-N; synonyms 2,2-Bis(4-hydroxy-3-methylphenyl)propane; KEGG C14339
4-Phenethylphenol (cpd10039): formula C14H14O, charge 0, mass 198.0; SMILES Oc1ccc(CCc2ccccc2)cc1; InChIKey YTLSTADDHMJUMW-UHFFFAOYSA-N; synonyms 4-(2-Phenylethyl)phenol; KEGG C14340
4,4'-Dihydroxybibenzyl (cpd10040): formula C14H14O2, charge 0, mass 214.0; SMILES Oc1ccc(CCc2ccc(O)cc2)cc1; InChIKey URFNSYWAGGETFK-UHFFFAOYSA-N; synonyms 4,4'-(1,2-Ethanediyl)bisphenol; KEGG C14341